Compound: Myxochelin A
KEGG compound C12220

[Properties]
- Formula: C20H24N2O7
- Exact mass: 404.1584
- Mol weight: 404.41
- Sequence: 0 DHBA  1 Lys
- Type: NRP
- Organism: Stigmatella aurantiaca
- Gene: 0 MxcE [UP:Q9F638] MxcF [UP:Q9F637]; 1 MxcG [UP:Q9F636]

[Pathways]
- Biosynthesis of siderophore group nonribosomal peptides (map01053)

[Cross-references]
- CAS: 120243-02-9
- PubChem: 14365
- KNApSAcK: C00017648
- NIKKAJI: J1.454.181K J2.378.312F
